# acyl homoserine lactone synthase
KEGG ortholog K20250
Symbol: cciI
EC: 2.3.1.184

## Reactions catalysed
  Acyl-[acyl-carrier protein] + S-Adenosyl-L-methionine <=> Acyl-carrier protein + 5'-Methylthioadenosine + N-Acyl-L-homoserine lactone (R08940)

## Pathways
  Cysteine and methionine metabolism (map00270)
  Metabolic pathways (map01100)
  Quorum sensing (map02024)

## Functional classification
  Enzymes > 2. Transferases > 2.3  Acyltransferases > 2.3.1  Transferring groups other than aminoacyl groups > 2.3.1.184  acyl-homoserine-lactone synthase

## Cross-references
  COG: COG3916
  GO: 0061579

## References
  Malott RJ et al. Characterization of the cciIR quorum-sensing system in Burkholderia cenocepacia. Infect Immun 73:4982-92 (2005) doi:10.1128/IAI.73.8.4982-4992.2005
